# PHKA1 (phosphorylase kinase regulatory subunit alpha 1)

Organism: Homo sapiens
Source: PhosphoSitePlus kinase-substrate dataset
Notation: residue and position, then seven residues on each side, with modifiable residues in lower case

Substrates (1):
- PYGB (glycogen phosphorylase B): S15 sEkRKQIsVRGLAGL (in vitro)
